EC 2.7.11.18: myosin-light-chain kinase (BRENDA) (part 4 of 12)

Substrates and products (continued):
- ATP + myosin light chain -> ADP + myosin light chain phosphate (highly specific for regulatory or P-light-chain); Oryctolagus cuniculus, Bos taurus, Sus scrofa, Meleagris gallopavo, Homo sapiens, Rattus norvegicus, Gallus gallus [Pires 1974, Pires 1977, Walsh 1979, Bartelt 1987, Higashi 1983, Conti 1991, Nunnally 1985]
- ATP + myosin light chain -> ADP + myosin light chain phosphate (kinase from skeletal muscle with broader specificity than smooth muscle kinase); Gallus gallus, Meleagris gallopavo, Cavia porcellus, Homo sapiens, Rattus norvegicus, Bos taurus, Canis lupus familiaris [Stull 1986]
- ATP + myosin light chain -> ADP + myosin light chain phosphate (myosin light chain is phosphorylated at Thr 18 and Ser 19 by myosin light chain kinase); Rattus norvegicus [Suzuki 2010]
- ATP + myosin light chain -> ADP + myosin light chain phosphate (no substrate is casein); Dictyostelium discoideum, Oryctolagus cuniculus, Homo sapiens, Bos taurus, Gallus gallus, Meleagris gallopavo, Ovis aries, Sus scrofa, Limulus sp., Cavia porcellus, Rattus norvegicus, Canis lupus familiaris [Tan 1990, Pires 1974, Pires 1977, Hathaway 1979, Walsh 1979, Bartelt 1987, Yamazaki 1987, Pato 1991, Higashi 1983, Adelstein 1981, Bailin 1984, Sellers 1984, Stull 1986]
- ATP + myosin light chain -> ADP + myosin light chain phosphate (no substrate is histone 2 b); Bos taurus, Limulus sp. [Bartelt 1987, Sellers 1984]
- ATP + myosin light chain -> ADP + myosin light chain phosphate (no substrate is histone 2-A); Dictyostelium discoideum, Homo sapiens, Bos taurus, Gallus gallus, Meleagris gallopavo, Ovis aries, Rattus norvegicus, Limulus sp. [Tan 1990, Hathaway 1979, Walsh 1979, Yamazaki 1987, Pato 1991, Bissonnette 1989, Adelstein 1981, Sellers 1984]
- ATP + myosin light chain -> ADP + myosin light chain phosphate (no substrate is histone H1); Limulus sp. [Sellers 1984]
- ATP + myosin light chain -> ADP + myosin light chain phosphate (no substrate is histone III-S from thymus); Oryctolagus cuniculus [Pires 1977]
- ATP + myosin light chain -> ADP + myosin light chain phosphate (no substrate is histone V-S); Homo sapiens, Gallus gallus, Bos taurus, Meleagris gallopavo [Hathaway 1979, Yamazaki 1987, Adelstein 1981]
- ATP + myosin light chain -> ADP + myosin light chain phosphate (no substrate is molluscan adductor myosin); Oryctolagus cuniculus [Pires 1977]
- ATP + myosin light chain -> ADP + myosin light chain phosphate (no substrate is phosphorylase b); Dictyostelium discoideum, Oryctolagus cuniculus, Homo sapiens, Bos taurus, Gallus gallus, Meleagris gallopavo, Ovis aries, Sus scrofa, Cavia porcellus, Rattus norvegicus, Canis lupus familiaris [Tan 1990, Pires 1974, Pires 1977, Hathaway 1979, Serventi 1986, Walsh 1979, Bartelt 1987, Yamazaki 1987, Pato 1991, Higashi 1983, Adelstein 1981, Bailin 1984, Stull 1986]
- ATP + myosin light chain -> ADP + myosin light chain phosphate (no substrate is phosphorylase kinase); Bos taurus, Sus scrofa, Meleagris gallopavo, Gallus gallus, Cavia porcellus, Homo sapiens, Rattus norvegicus, Canis lupus familiaris [Walsh 1979, Higashi 1983, Adelstein 1981, Stull 1986]
- ATP + myosin light chain -> ADP + myosin light chain phosphate (no substrate is protamine); Homo sapiens, Sus scrofa [Hathaway 1979, Higashi 1983]
- ATP + myosin light chain -> ADP + myosin light chain phosphate (no substrate is synapsin); Bos taurus, Rattus norvegicus [Bartelt 1987, Bissonnette 1989]
- ATP + myosin light chain -> ADP + myosin light chain phosphate (no substrate is troponin); Oryctolagus cuniculus, Gallus gallus, Meleagris gallopavo, Cavia porcellus, Homo sapiens, Rattus norvegicus, Bos taurus, Canis lupus familiaris [Pires 1974, Pires 1977, Stull 1986]
- ATP + myosin light chain -> ADP + myosin light chain phosphate (no substrates are 15 kDa and 22 kDa light-chain or heavy-chain fractions of myosin from white skeletal muscle); Oryctolagus cuniculus [Pires 1977]
- ATP + myosin light chain -> ADP + myosin light chain phosphate (no substrates are actin and tropomyosin); Limulus sp. [Sellers 1984]
- ATP + myosin light chain -> ADP + myosin light chain phosphate (no substrates are myelin basic protein, glycogen synthase, tubulin, microtubule-associated protein 2, kemptide and peptide pp60src); Bos taurus [Bartelt 1987]
- ATP + myosin light chain -> ADP + myosin light chain phosphate (no substrates are myosin heavy chain and phosvitin); Dictyostelium discoideum, Dictyostelium discoideum Ax-3, Homo sapiens, Bos taurus, Sus scrofa, Gallus gallus, Meleagris gallopavo, Cavia porcellus, Rattus norvegicus, Canis lupus familiaris [Tan 1990, Hathaway 1979, Walsh 1979, Higashi 1983, Stull 1986]
- ATP + myosin light chain -> ADP + myosin light chain phosphate (not 16 kDa light chain); Dictyostelium discoideum, Bos taurus, Meleagris gallopavo [Tan 1990, Serventi 1986, Adelstein 1982]
- ATP + myosin light chain -> ADP + myosin light chain phosphate (not specific for 22 kDa and 15 kDa light chain); Oryctolagus cuniculus, Gallus gallus, Meleagris gallopavo, Cavia porcellus, Homo sapiens, Rattus norvegicus, Bos taurus, Canis lupus familiaris [Pires 1977, Stull 1986]
- ATP + myosin light chain -> ADP + myosin light chain phosphate (phosphorylation at Ser19); Homo sapiens [Chilcoat 2008]
- ATP + myosin light chain -> ADP + myosin light chain phosphate (phosphorylation sites: Ser-19 and Thr-18 in smooth muscle myosin light chain); Meleagris gallopavo, Homo sapiens, Rattus norvegicus, Sus scrofa, Bos taurus, Oryctolagus cuniculus [Conti 1991]
- ATP + myosin light chain -> ADP + myosin light chain phosphate (phosphorylation sites: Ser-residues in smooth and skeletal muscle); Meleagris gallopavo, Homo sapiens, Rattus norvegicus, Sus scrofa, Bos taurus, Oryctolagus cuniculus [Conti 1991]
- ATP + myosin light chain -> ADP + myosin light chain phosphate (phosphorylation sites: Thr-residues in smooth muscle and pancreas myosin light chain); Bos taurus, Rattus norvegicus, Meleagris gallopavo, Homo sapiens, Sus scrofa, Oryctolagus cuniculus [Bartelt 1987, Bissonnette 1989, Conti 1991]
- ATP + myosin light chain -> ADP + myosin light chain phosphate (specific for 18.5 kDa Dictyostelium or 19 kDa skeletal muscle light chain); Oryctolagus cuniculus [Conti 1991]
- ATP + myosin light chain -> ADP + myosin light chain phosphate (specific for 20 kDa light chain); Oryctolagus cuniculus, Homo sapiens, Bos taurus, Sus scrofa, Rattus norvegicus, Meleagris gallopavo, Gallus gallus, Limulus sp. [Pires 1974, Pires 1977, Hathaway 1979, Serventi 1986, Walsh 1979, Bartelt 1987, Higashi 1983, Bissonnette 1989, Adelstein 1981, Adelstein 1982, Conti 1991, Nunnally 1985, Sellers 1984, Higashihara 1989]
- ATP + myosin light chain -> ADP + myosin light chain phosphate (the enzyme has effects on the actin-myosin interaction in vitro, binding of full-length and fragmented enzyme, overview. The Asp-Phe-Arg-X-X-Leu motif plays a major role in the binding of MLCK to myofibrils. Regulation of actinmyosin interaction by MLCK through its non-kinase activity, overview); Bos taurus [Nakamura 2008]
- ATP + myosin light chain -> ADP + myosin light chain phosphate (the enzyme has effects on the actin-myosin interaction in vitro, regulation of actin-myosin interaction by MLCK through its non-kinase activity, overview); Gallus gallus [Nakamura 2008]
- ATP + myosin light chain -> ADP + myosin light chain phosphate (transfers the gamma-phosphate of ATP to a Ser-residue of myosin light chain); Meleagris gallopavo [Adelstein 1982]
- ATP + myosin light chain -> ADP + phosphorylated myosin light chain; Mus musculus [Horman 2008]
- ATP + myosin light chain 2 -> ADP + myosin light chain 2 phosphate; Mus musculus [Chan 2008]
- ATP + myosin regulatory light chain -> ?; Oryctolagus cuniculus [Padre 2000]
- ATP + myosin regulatory light chain -> ADP + myosin regulatory light chain phosphate; Rattus norvegicus, Mus musculus [Takashima 2009, Zhang 2010]
- ATP + myosin-II regulatory light chain -> ADP + myosin-II regulatory light chain phosphate; Bos taurus [Khuon 2010]
- ATP + protein -> ADP + phosphoprotein (intramolecular autophosphorylation activates the enzyme); Dictyostelium discoideum, Dictyostelium discoideum Ax-3 [Tan 1990]
- ATP + telokin -> ADP + ? (telokin may modulate enzyme activity in vivo); Gallus gallus [Sobieszek 1997a]
- ATP + TRPC5 channel -> ADP + phosphorylated TRPC5 channel (Ca2+/calmodulin-dependent myosin light chain kinase is essential for activation of plasma membrane TRPC5 channels, responsible for Ca2+ influx, from Drosophila melanogaster expressed in HEK-293 cells, phosphorylation sites are Ser698, Ser775, and Thr700, mutational analysis); Homo sapiens [Shimizu 2006]

Cofactors:
- ATP; Mammalia, eukaryota, Bos taurus, Rattus norvegicus, Homo sapiens, Gallus gallus, Oryctolagus cuniculus, Dictyostelium discoideum, Mus musculus, Danio rerio, Lytechinus pictus, Ovis aries, Canis lupus familiaris [Kemp 1994, Kemp 1991, Gao 2003, Yanase 2003, Grimm 2005, Kudryashov 2004, Dulyaninova 2004, Geguchadze 2004, Adachi 2003, Tokumitsu 2004, Wadgaonkar 2005a, Wadgaonkar 2005b, Tinsley 2004, Zhu 2003, Niggli 2006, Dudnakova 2006, Yang 2006, Behling-Kelly 2007, Ryder 2007, Connell 2006, Seguchi 2007, Tokuoka 2006, Shimizu 2006, Blair 2006, Lucero 2006]
- ATP; further papers [Lamprecht 2006, Reynoso 2007, Mizuno 2008, Injeti 2008, Nakamura 2008, Zhou 2008, Chan 2008, Horman 2008, Borisov 2008, Chilcoat 2008, Zhu 2008, Fajmut 2008, Feighery 2008, Han 2008, Leguillette 2009, Takashima 2009, Xie 2009, Suzuki 2010, Zhang 2010, Khuon 2010, Ye 2008, Miyauchi 2009, Luh 2009, Raina 2009, Leveille 2009]
- ATP; further papers [Costantini 2009, Obara 2010, Brown 2010, Shin 2009, Vilitkevich 2015, Hong 2013, McGinnis 2015, Alcala 2016, Martinsen 2014, Chen 2014, Lou 2015, Hong 2015, Li 2016, Taniguchi 2015]
- ATP (ATP-binding motif X-Gly-X-Gly-X-XGly-X); Bos taurus [Nakamura 2008]
- ATP (residues A27, A29, A32, and A31 are involved in binding); Homo sapiens [Wadgaonkar 2003]
- Calmodulin; Gallus gallus, Rattus norvegicus, Sus scrofa, Oryctolagus cuniculus, Homo sapiens, Bos taurus, Mus musculus [Edwards 1998, Van Lierop 2002, Toeroek 1998, Lin 1999, Yanase 2003, Kudryashov 2004, Wadgaonkar 2003, Wadgaonkar 2005a, Wadgaonkar 2005b, Zhu 2003, Xie 2009, Zhang 2010, Raina 2009, Shin 2009]
- Calmodulin (1:1 stoichiometric complex in the presence of Ca2+); Gallus gallus, Meleagris gallopavo, Bos taurus, Oryctolagus cuniculus, Cavia porcellus, Homo sapiens, Rattus norvegicus, Canis lupus familiaris [Bailin 1984, Stull 1986]
- Calmodulin (aged enzyme loses Ca2+/calmodulin sensitivity by proteolysis); Bos taurus [Serventi 1986]
- Calmodulin (binding site I at residue 1002-1022, binding site II at residues 26-42, complex formation with Ca2+); Bos taurus [Gao 2003]
- Calmodulin (calmodulin in presence of Ca2+ abolishes the inhibition of actin-myosin interaction); Gallus gallus [Okagaki 1999a, Okagaki 1999b, Hayakawa 1999]
- Calmodulin (dependent on); Homo sapiens, Oryctolagus cuniculus, Rattus norvegicus [Dulyaninova 2004, Geguchadze 2004, Takashima 2009, Brown 2010]
- Calmodulin (lower affinity for Ca2+/caldesmon after phosphorylation by cAMP-dependent protein kinase, Ka: 0.0000006 mM); Sus scrofa [Higashi 1983]
- Calmodulin (not); Dictyostelium discoideum [Tan 1990]
- Calmodulin (only active as ternary complex of calmodulin, Ca2+ and kinase: activation is initiated by binding of Ca2+ to calmodulin); Bos taurus [Walsh 1979]
- Calmodulin (optimal ratio of enzyme to calmodulin for telokin phosphorylation is 1:4); Gallus gallus [Sobieszek 1997a]
- Calmodulin (requirement); Gallus gallus, Rattus norvegicus, Bos taurus, Oryctolagus cuniculus, Homo sapiens, Meleagris gallopavo, Ovis aries, Sus scrofa, Limulus sp., Cavia porcellus, Canis lupus familiaris [Gallagher 1991a, Nagamoto 1984, Hathaway 1979, Serventi 1986, Walsh 1982, Walsh 1979, Wolf 1980, Bartelt 1987, Yamazaki 1987, Rogers 1989, Pato 1991, Higashi 1983, Bissonnette 1989, Jinsart 1992, Adelstein 1981, Adelstein 1982, Conti 1991, Nunnally 1985, Leachman 1992, Bailin 1984, Sellers 1984, Ikebe 1992, Jinsart 1991a, Nakanishi 1992, Kigoshi 1990]
- Calmodulin (requirement); further papers [Higashihara 1989, Nakanishi 1989, Jinsart 1991b, Stull 1986]
- Calmodulin (trypsin or chymotrypsin digested smooth muscle enzyme is independent of Ca2+/calmodulin); Meleagris gallopavo, Homo sapiens, Rattus norvegicus, Sus scrofa, Bos taurus, Oryctolagus cuniculus, Gallus gallus, Cavia porcellus, Canis lupus familiaris [Conti 1991, Leachman 1992, Bailin 1984, Stull 1986]

References:
[Kemp 1994] Kemp, B.E.; Parker, M.W.; Hu, S.; Tiganis, T.; House, C. Substrate and pseudosubstrate interactions with protein kinases: determinants of specificity (1994), Trends Biochem. Sci., 19, 440-444.
[Kemp 1991] Kemp, B.E.; Pearson, R.B.; House, M. Pseudosubstrate-based peptide inhibitors (1991), Methods Enzymol., 201, 287-304.
[Tan 1990] Tan, J.L.; Spudich, J.A. Dictyostelium myosin light chain kinase. Purification and characterization (1990), J. Biol. Chem., 265, 13818-13824.
[Gallagher 1991a] Gallagher, P.J.; Herring, B.P.; Griffin, S.A.; Stull, J.T. Molecular characterization of a mammalian smooth muscle myosin light chain kinase [published erratum appears in J Biol Chem 1992 May 5;267(13):9450] (1991), J. Biol. Chem., 266, 23936-23944.
[Pires 1974] Pires, E.; Perry, S.V.; Thomas, M.A.W. Myosin light-chain kinase, a new enzyme from striated muscle (1974), FEBS Lett., 41, 292-296.
[Pires 1977] Pires, E.M.V.; Perry, S.V. Purification and properties of myosin light-chain kinase from fast skeletal muscle (1977), Biochem. J., 167, 137-146.
[Nagamoto 1984] Nagamoto, H.; Yagi, K. Properties of myosin light chain kinase prepared from rabbit skeletal muscle by an improved method (1984), J. Biochem., 95, 1119-1130.
[Hathaway 1979] Hathaway, D.R.; Adelstein, R.S. Human platelet myosin light chain kinase requires the calcium-binding protein calmodulin for activity (1979), Proc. Natl. Acad. Sci. USA, 76, 1653-1657.
[Serventi 1986] Serventi, I.M.; Coffee, C.J. Characterization of myosin light-chain kinase from bovine adrenal medulla (1986), Arch. Biochem. Biophys., 245, 379-388.
[Walsh 1982] Walsh, M.P.; Hinkins, S.; Flink, I.L.; Hartshorne, D.J. Bovine stomach myosin light chain kinase: purification, characterization, and comparison with the turkey gizzard enzyme (1982), Biochemistry, 21, 6890-6896.
[Walsh 1979] Walsh, M.P.; Vallet, B.; Autric, F.; Demaille, J.G. Purification and characterization of bovine cardiac calmodulin-dependent myosin light chain kinase (1979), J. Biol. Chem., 254, 12136-12144.
[Wolf 1980] Wolf, H.; Hofmann, F. Purification of myosin light chain kinase from bovine cardiac muscle (1980), Proc. Natl. Acad. Sci. USA, 77, 5852-5855.
[Bartelt 1987] Bartelt, D.C.; Moroney, S.; Wolff, D.J. Purification, characterization and substrate specificity of calmodulin-dependent myosin light-chain kinase from bovine brain (1987), Biochem. J., 247, 747-756.
[Yamazaki 1987] Yamazaki, K.; Itoh, K.; Sobue, K.; Mori, T.; Shibata, N. Purification of caldesmon and myosin light chain (MLC) kinase from arterial smooth muscle: comparisons with gizzard caldesmon and MLC kinase (1987), J. Biochem., 101, 1-9.
[Rogers 1989] Rogers, J.C.; Williams, D.L. Kaempferol inhibits myosin light chain kinase (1989), Biochem. Biophys. Res. Commun., 164, 419-425.
[Pato 1991] Pato, M.D.; Lye, S.J.; Kerc, E. Purification and characterization of pregnant sheep myometrium myosin light chain kinase (1991), Arch. Biochem. Biophys., 287, 24-32.
[Higashi 1983] Higashi, K.; Fukunaga, K.; Matsui, K.; Maeyama, M.; Miyamoto, E. Purification and characterization of myosin light-chain kinase from porcine myometrium and its phosphorylation and modulation by cyclic AMP-dependent protein kinase (1983), Biochim. Biophys. Acta, 747, 232-240.
[Bissonnette 1989] Bissonnette, M.; Kuhn, D.; de Lanerolle, P. Purification and characterization of myosin light-chain kinase from the rat pancreas (1989), Biochem. J., 258, 739-747.
[Jinsart 1992] Jinsart, W.; Ternai, B.; Polya, G.M. Inhibition of myosin light chain kinase, cAMP-dependent protein kinase, protein kinase C and of plant Ca(2+)-dependent protein kinase by anthraquinones (1992), Biol. Chem. Hoppe-Seyler, 373, 903-910.
[Adelstein 1981] Adelstein, R.S.; Klee, C.B. Purification and characterization of smooth muscle myosin light chain kinase (1981), J. Biol. Chem., 256, 7501-7509.
[Adelstein 1982] Adelstein, R.S.; Klee, C.B. Purification of smooth muscle myosin light-chain kinase (1982), Methods Enzymol., 85, 298-308.
[Conti 1991] Conti, M.A.; Adelstein, R.S. Purification and properties of myosin light chain kinases (1991), Methods Enzymol., 196, 34-47.
[Nunnally 1985] Nunnally, M.H.; Rybicki, S.B.; Stull, J.T. Characterization of chicken skeletal muscle myosin light chain kinase. Evidence for muscle-specific isozymes (1985), J. Biol. Chem., 260, 1020-1026.
[Leachman 1992] Leachman, S.A.; Gallagher, P.J.; Herring, B.P.; McPhaul, M.J.; Stull, J.T. Biochemical properties of chimeric skeletal and smooth muscle myosin light chain kinases (1992), J. Biol. Chem., 267, 4930-4938.
[Bailin 1984] Bailin, G. Structure and function of a calmodulin-dependent smooth muscle myosin light chain kinase (1984), Experientia, 40, 1185-1188.
[Sellers 1984] Sellers, J.R.; Harvey, E.V. Purification of myosin light chain kinase from Limulus muscle (1984), Biochemistry, 23, 5821-5826.
[Ikebe 1992] Ikebe, M.; Reardon, S.; Fay, F.S. Primary structure required for the inhibition of smooth muscle myosin light chain kinase (1992), FEBS Lett., 312, 245-248.
[Jinsart 1991a] Jinsart, W.; Ternai, B.; Polya, G.M. Inhibition of wheat embryo calcium-dependent protein kinase and avian myosin light chain kinase by flavonoids and related compounds (1991), Biol. Chem. Hoppe-Seyler, 372, 819-827.
[Nakanishi 1992] Nakanishi, S.; Kakita, S.; Takahashi, I.; Kawahara, K.; Tsukada, E.; Sano, T.; Yamada, K.; Yoshida, M.; Kase, H.; Matsuda, Y.; Hashimoto, Y.; Nonomura, Y. Wortmannin, a microbial product inhibitor of myosin light chain kinase (1992), J. Biol. Chem., 267, 2157-2163.
[Kigoshi 1990] Kigoshi, T.; Uchida, K.; Kaneko, M.; Iwasaki, R.; Nakano, S.; Azukizawa, S.; Morimoto, S. Direct inhibition of smooth muscle myosin light chain kinase by arachidonic acid in a purified system (1990), Biochem. Biophys. Res. Commun., 171, 369-374.
[Higashihara 1989] Higashihara, M. Inhibition of myosin light chain kinase by amiloride (1989), Biochem. Biophys. Res. Commun., 162, 1253-1259.
[Nakanishi 1989] Nakanishi, S.; Ando, K.; Kawamoto, I.; Matsuda, Y. MS-347a, a new inhibitor of myosin light chain kinase from Aspergillus sp. KY52178 (1989), J. Antibiot., 46, 1775-1781.
[Jinsart 1991b] Jinsart, W.; Ternai, B.; Polya, G.M. Inhibition and activation of wheat embryo calcium-dependent protein kinase and inhibition of avian myosin light chain kinase by long chain aliphatic amphiphiles (1991), Plant Sci., 78, 165-175.
[Stull 1986] Stull, J.T.; Nunnally, M.H.; Michnoff, C.H in Calmoduline-dependent protein kinases (1986), The Enzymes, 3rd. Ed. (Boyer, P. D. , Krebs, E. G. , eds. ), 17, 113-166.
[Okagaki 1999a] Okagaki, T.; Ye, L.H.; Samizo, K.; Tanaka, T.; Kohama, K. Inhibitory effect of the catalytic domain of myosin light chain kinase on actin-myosin interaction: insight into the mode of inhibition (1999), J. Biochem., 125, 1055-1060.
[Okagaki 1999b] Okagaki, T.; Hayakawa, K.; Samizo, K.; Kohama, K. Inhibition of the ATP-dependent interaction of actin and myosin by the catalytic domain of the myosin light chain kinase of smooth muscle: possible involvement in smooth muscle relaxation (1999), J. Biochem., 125, 619-626.
[Hayakawa 1999] Hayakawa, K.; Okagaki, T.; Ye, L.H.; Samizo, K.; Higashi-Fujime, S.; Takagi, T.; Kohama, K. Characterization of the myosin light chain kinase from smooth muscle as an actin-binding protein that assembles actin filaments in vitro (1999), Biochim. Biophys. Acta, 1450, 12-24.
[Sobieszek 1997a] Sobieszek, A.; Andruchov, O.Y.; Nieznanski, K. Kinase-related protein (telokin) is phosphorylated by smooth-muscle myosin light-chain kinase and modulates the kinase activity (1997), Biochem. J., 328, 425-430.
[Edwards 1998] Edwards, R.A.; Walsh, M.P.; Sutherland, C.; Vogel, H.J. Activation of calcineurin and smooth muscle myosin light chain kinase by Met-to-Leu mutants of calmodulin (1998), Biochem. J., 331, 149-152.
[Van Lierop 2002] Van Lierop, J.E.; Wilson, D.P.; Davis, J.P.; Tikunova, S.; Sutherland, C.; Walsh, M.P.; Johnson, J.D. Activation of smooth muscle myosin light chain kinase by calmodulin. Role of Lys30 and Gly40 (2002), J. Biol. Chem., 277, 6550-6558.
[Toeroek 1998] Toeroek, K.; Cowley, D.J.; Brandmeier, B.D.; Howell, S.; Aitken, A.; Trentham, D.R. Inhibition of calmodulin-activated smooth-muscle myosin light-chain kinase by calmodulin-binding peptides and fluorescent (phosphodiesterase-activating) calmodulin derivatives (1998), Biochemistry, 37, 6188-6198.
[Lin 1999] Lin, P.; Luby-Phelps, K.; Stull, J.T. Properties of filament-bound myosin light chain kinase (1999), J. Biol. Chem., 274, 5987-5994.
[Padre 2000] Padre, R.C.; Stull, J.T. Conformational requirements for Ca2+/calmodulin binding and activation of myosin light chain kinase (2000), FEBS Lett., 472, 148-152.
[Gao 2003] Gao, Y.; Kawano, K.; Yoshiyama, S.; Kawamichi, H.; Wang, X.; Nakamura, A.; Kohama, K. Myosin light chain kinase stimulates smooth muscle myosin ATPase activity by binding to the myosin heads without phosphorylating the myosin light chain (2003), Biochem. Biophys. Res. Commun., 305, 16-21.
[Yanase 2003] Yanase, M.; Ikeda, H.; Ogata, I.; Matsui, A.; Noiri, E.; Tomiya, T.; Arai, M.; Inoue, Y.; Tejima, K.; Nagashima, K.; Nishikawa, T.; Shibata, M.; Ikebe, M.; Rojkind, M.; Fujiwara, K. Functional diversity between Rho-kinase- and MLCK-mediated cytoskeletal actions in a myofibroblast-like hepatic stellate cell line (2003), Biochem. Biophys. Res. Commun., 305, 223-228.
[Grimm 2005] Grimm, M.; Haas, P.; Willipinski-Stapelfeldt, B.; Zimmermann, W.H.; Rau, T.; Pantel, K.; Weyand, M.; Eschenhagen, T. Key role of myosin light chain (MLC) kinase-mediated MLC2a phosphorylation in the alpha 1-adrenergic positive inotropic effect in human atrium (2005), Cardiovasc. Res., 65, 211-220.
[Kudryashov 2004] Kudryashov, D.S.; Stepanova, O.V.; Vilitkevich, E.L.; Nikonenko, T.A.; Nadezhdina, E.S.; Shanina, N.A.; Lukas, T.J.; Van Eldik, L.J.; Watterson, D.M.; Shirinsky, V.P. Myosin light chain kinase (210 kDa) is a potential cytoskeleton integrator through its unique N-terminal domain (2004), Exp. Cell Res., 298, 407-417.
[Dulyaninova 2004] Dulyaninova, N.G.; Bresnick, A.R. The long myosin light chain kinase is differentially phosphorylated during interphase and mitosis (2004), Exp. Cell Res., 299, 303-314.
[Geguchadze 2004] Geguchadze, R.; Zhi, G.; Lau, K.S.; Isotani, E.; Persechini, A.; Kamm, K.E.; Stull, J.T. Quantitative measurements of Ca(2+)/calmodulin binding and activation of myosin light chain kinase in cells (2004), FEBS Lett., 557, 121-124.
[Adachi 2003] Adachi, T.; Stafford, S.; Kayaba, H.; Chihara, J.; Alam, R. Myosin light chain kinase mediates eosinophil chemotaxis in a mitogen-activated protein kinase-dependent manner (2003), J. Allergy Clin. Immunol., 111, 113-116.
[Tokumitsu 2004] Tokumitsu, H.; Hatano, N.; Inuzuka, H.; Ishikawa, Y.; Uyeda, T.Q.; Smith, J.L.; Kobayashi, R. Regulatory mechanism of Dictyostelium myosin light chain kinase A (2004), J. Biol. Chem., 279, 42-50.
[Wadgaonkar 2003] Wadgaonkar, R.; Nurmukhambetova, S.; Zaiman, A.L.; Garcia, J.G. Mutation analysis of the non-muscle myosin light chain kinase (MLCK) deletion constructs on CV1 fibroblast contractile activity and proliferation (2003), J. Cell. Biochem., 88, 623-634.
[Wadgaonkar 2005a] Wadgaonkar, R.; Linz-McGillem, L.; Zaiman, A.L.; Garcia, J.G. Endothelial cell myosin light chain kinase (MLCK) regulates TNFalpha-induced NFkappaB activity (2005), J. Cell. Biochem., 94, 351-364.
[Wadgaonkar 2005b] Wadgaonkar, R.; Dudek, S.M.; Zaiman, A.L.; Linz-McGillem, L.; Verin, A.D.; Nurmukhambetova, S.; Romer, L.H.; Garcia, J.G. Intracellular interaction of myosin light chain kinase with macrophage migration inhibition factor (MIF) in endothelium (2005), J. Cell. Biochem., 95, 849-858.
[Tinsley 2004] Tinsley, J.H.; Yuan, S.Y.; Wilson, E. Isoform-specific knockout of endothelial myosin light chain kinase: closing the gap on inflammatory lung disease (2004), Trends Pharmacol. Sci., 25, 64-66.
[Zhu 2003] Zhu, H.Q.; Wang, Y.; Hu, R.L.; Ren, B.; Zhou, Q.; Jiang, Z.K.; Gui, S.Y. Distribution and expression of non-muscle myosin light chain kinase in rabbit livers (2003), World J. Gastroenterol., 9, 2715-2719.
[Niggli 2006] Niggli, V.; Schmid, M.; Nievergelt, A. Differential roles of Rho-kinase and myosin light chain kinase in regulating shape, adhesion, and migration of HT1080 fibrosarcoma cells (2006), Biochem. Biophys. Res. Commun., 343, 602-608.
[Dudnakova 2006] Dudnakova, T.V.; Stepanova, O.V.; Dergilev, K.V.; Chadin, A.V.; Shekhonin, B.V.; Watterson, D.M.; Shirinsky, V.P. Myosin light chain kinase colocalizes with nonmuscle myosin IIB in myofibril precursors and sarcomeric Z-lines of cardiomyocytes (2006), Cell Motil. Cytoskeleton, 63, 375-383.
[Yang 2006] Yang, C.X.; Chen, H.Q.; Chen, C.; Yu, W.P.; Zhang, W.C.; Peng, Y.J.; He, W.Q.; Wei, D.M.; Gao, X.; Zhu, M.S. Microfilament-binding properties of N-terminal extension of the isoform of smooth muscle long myosin light chain kinase (2006), Cell Res., 16, 367-376.
[Behling-Kelly 2007] Behling-Kelly, E.; McClenahan, D.; Kim, K.S.; Czuprynski, C.J. Viable "Haemophilus somnus" induces myosin light-chain kinase-dependent decrease in brain endothelial cell monolayer resistance (2007), Infect. Immun., 75, 4572-4581.
[Ryder 2007] Ryder, J.W.; Lau, K.S.; Kamm, K.E.; Stull, J.T. Enhanced skeletal muscle contraction with myosin light chain phosphorylation by a calmodulin-sensing kinase (2007), J. Biol. Chem., 282, 20447-20454.
[Connell 2006] Connell, L.E.; Helfman, D.M. Myosin light chain kinase plays a role in the regulation of epithelial cell survival (2006), J. Cell Sci., 119, 2269-2281.
[Seguchi 2007] Seguchi, O.; Takashima, S.; Yamazaki, S.; Asakura, M.; Asano, Y.; Shintani, Y.; Wakeno, M.; Minamino, T.; Kondo, H.; Furukawa, H.; Nakamaru, K.; Naito, A.; Takahashi, T.; Ohtsuka, T.; Kawakami, K.; Isomura, T.; Kitamura, S.; Tomoike, H.; Mochizuki, N.; Kitakaze, M. A cardiac myosin light chain kinase regulates sarcomere assembly in the vertebrate heart (2007), J. Clin. Invest., 117, 2812-2824.
[Tokuoka 2006] Tokuoka, H.; Goda, Y. Myosin light chain kinase is not a regulator of synaptic vesicle trafficking during repetitive exocytosis in cultured hippocampal neurons (2006), J. Neurosci., 26, 11606-11614.
[Shimizu 2006] Shimizu, S.; Yoshida, T.; Wakamori, M.; Ishii, M.; Okada, T.; Takahashi, M.; Seto, M.; Sakurada, K.; Kiuchi, Y.; Mori, Y. Ca2+-calmodulin-dependent myosin light chain kinase is essential for activation of TRPC5 channels expressed in HEK293 cells (2006), J. Physiol., 570, 219-235.
[Blair 2006] Blair, S.A.; Kane, S.V.; Clayburgh, D.R.; Turner, J.R. Epithelial myosin light chain kinase expression and activity are upregulated in inflammatory bowel disease (2006), Lab. Invest., 86, 191-201.
[Lucero 2006] Lucero, A.; Stack, C.; Bresnick, A.R.; Shuster, C.B. A global, myosin light chain kinase-dependent increase in myosin II contractility accompanies the metaphase-anaphase transition in sea urchin eggs (2006), Mol. Biol. Cell, 17, 4093-4104.
[Lamprecht 2006] Lamprecht, R.; Margulies, D.S.; Farb, C.R.; Hou, M.; Johnson, L.R.; LeDoux, J.E. Myosin light chain kinase regulates synaptic plasticity and fear learning in the lateral amygdala (2006), Neuroscience, 139, 821-829.
[Reynoso 2007] Reynoso, R.; Perrin, R.M.; Breslin, J.W.; Daines, D.A.; Watson, K.D.; Watterson, D.M.; Wu, M.H.; Yuan, S. A role for long chain myosin light chain kinase (MLCK-210) in microvascular hyperpermeability during severe burns (2007), Shock, 28, 589-595.
[Mizuno 2008] Mizuno, Y.; Isotani, E.; Huang, J.; Ding, H.; Stull, J.T.; Kamm, K.E. Myosin light chain kinase activation and calcium sensitization in smooth muscle in vivo (2008), Am. J. Physiol. Cell Physiol., 295, C358-C364.
[Injeti 2008] Injeti, E.R.; Sandoval, R.J.; Williams, J.M.; Smolensky, A.V.; Ford, L.E.; Pearce, W.J. Maximal stimulation-induced in situ myosin light chain kinase activity is upregulated in fetal compared to adult ovine carotid arteries (2008), Am. J. Physiol. Heart Circ. Physiol., 295, H2289-H2298.
[Nakamura 2008] Nakamura, A.; Xie, C.; Zhang, Y.; Gao, Y.; Wang, H.H.; Ye, L.H.; Kishi, H.; Okagaki, T.; Yoshiyama, S.; Hayakawa, K.; Ishikawa, R.; Kohama, K. Role of non-kinase activity of myosin light-chain kinase in regulating smooth muscle contraction, a review dedicated to Dr. Setsuro Ebashi (2008), Biochem. Biophys. Res. Commun., 369, 135-143.
[Zhou 2008] Zhou, X.; Liu, Y.; You, J.; Zhang, H.; Zhang, X.; Ye, L. Myosin light-chain kinase contributes to the proliferation and migration of breast cancer cells through cross-talk with activated ERK1/2 (2008), Cancer Lett., 270, 312-327.
[Chan 2008] Chan, J.Y.; Takeda, M.; Briggs, L.E.; Graham, M.L.; Lu, J.T.; Horikoshi, N.; Weinberg, E.O.; Aoki, H.; Sato, N.; Chien, K.R.; Kasahara, H. Identification of cardiac-specific myosin light chain kinase (2008), Circ. Res., 102, 571-580.
[Horman 2008] Horman, S.; Morel, N.; Vertommen, D.; Hussain, N.; Neumann, D.; Beauloye, C.; El Najjar, N.; Forcet, C.; Viollet, B.; Walsh, M.P.; Hue, L.; Rider, M.H. AMP-activated protein kinase phosphorylates and desensitizes smooth muscle myosin light chain kinase (2008), J. Biol. Chem., 283, 18505-18512.
[Borisov 2008] Borisov, A.B.; Raeker, M.O.; Russell, M.W. Developmental expression and differential cellular localization of obscurin and obscurin-associated kinase in cardiac muscle cells (2008), J. Cell. Biochem., 103, 1621-1635.
[Chilcoat 2008] Chilcoat, C.D.; Sharief, Y.; Jones, S.L. Tonic protein kinase A activity maintains inactive beta2 integrins in unstimulated neutrophils by reducing myosin light-chain phosphorylation: role of myosin light-chain kinase and Rho kinase (2008), J. Leukoc. Biol., 83, 964-971.
[Zhu 2008] Zhu, H.Q.; Cheng, X.W.; Xiao, L.L.; Jiang, Z.K.; Zhou, Q.; Gui, S.Y.; Wei, W.; Wang, Y. Melatonin prevents oxidized low-density lipoprotein-induced increase of myosin light chain kinase activation and expression in HUVEC through ERK/MAPK signal transduction (2008), J. Pineal Res., 45, 328-334.
[Fajmut 2008] Fajmut, A.; Brumen, M. MLC-kinase/phosphatase control of Ca2+ signal transduction in airway smooth muscles (2008), J. Theor. Biol., 252, 474-481.
[Feighery 2008] Feighery, L.M.; Cochrane, S.W.; Quinn, T.; Baird, A.W.; OToole, D.; Owens, S.E.; ODonoghue, D.; Mrsny, R.J.; Brayden, D.J. Myosin light chain kinase inhibition: correction of increased intestinal epithelial permeability in vitro (2008), Pharm. Res., 25, 1377-1386.
[Han 2008] Han, Y.J.; Hu, W.Y.; Piano, M.; de Lanerolle, P. Regulation of myosin light chain kinase expression by angiotensin II in hypertension (2008), Am. J. Hypertens., 21, 860-865.
[Leguillette 2009] Leguillette, R.; Laviolette, M.; Bergeron, C.; Zitouni, N.; Kogut, P.; Solway, J.; Kachmar, L.; Hamid, Q.; Lauzon, A.M. Myosin, transgelin, and myosin light chain kinase: expression and function in asthma (2009), Am. J. Respir. Crit. Care Med., 179, 194-204.
[Takashima 2009] Takashima, S. Phosphorylation of myosin regulatory light chain by myosin light chain kinase, and muscle contraction (2009), Circ. J., 73, 208-213.
[Xie 2009] Xie, C.; Zhang, Y.; Wang, H.H.; Matsumoto, A.; Nakamura, A.; Ishikawa, R.; Yoshiyama, S.; Hayakawa, K.; Kohama, K.; Gao, Y. Calcium regulation of non-kinase and kinase activities of recombinant myosin light-chain kinase and its mutants (2009), IUBMB Life, 61, 1092-1098.
[Suzuki 2010] Suzuki, T.; Nishimukai, M.; Takechi, M.; Taguchi, H.; Hamada, S.; Yokota, A.; Ito, S.; Hara, H.; Matsui, H. The nondigestible disaccharide epilactose increases paracellular Ca absorption via Rho-associated kinase- and myosin light chain kinase-dependent mechanisms in rat small intestines (2010), J. Agric. Food Chem., 58, 1927-1932.
[Zhang 2010] Zhang, W.C.; Peng, Y.J.; Zhang, G.S.; He, W.Q.; Qiao, Y.N.; Dong, Y.Y.; Gao, Y.Q.; Chen, C.; Zhang, C.H.; Li, W.; Shen, H.H.; Ning, W.; Kamm, K.E.; Stull, J.T.; Gao, X.; Zhu, M.S. Myosin light chain kinase is necessary for tonic airway smooth muscle contraction (2010), J. Biol. Chem., 285, 5522-5531.
[Khuon 2010] Khuon, S.; Liang, L.; Dettman, R.W.; Sporn, P.H.; Wysolmerski, R.B.; Chew, T.L. Myosin light chain kinase mediates transcellular intravasation of breast cancer cells through the underlying endothelial cells: a three-dimensional FRET study (2010), J. Cell Sci., 123, 431-440.
[Ye 2008] Ye, D.; Ma, T.Y. Cellular and molecular mechanisms that mediate basal and tumour necrosis factor-alpha-induced regulation of myosin light chain kinase gene activity (2008), J. Cell. Mol. Med., 12, 1331-1346.
[Miyauchi 2009] Miyauchi, E.; Morita, H.; Tanabe, S. Lactobacillus rhamnosus alleviates intestinal barrier dysfunction in part by increasing expression of zonula occludens-1 and myosin light-chain kinase in vivo (2009), J. Dairy Sci., 92, 2400-2408.
[Luh 2009] Luh, C.; Kuhlmann, C.R.; Ackermann, B.; Timaru-Kast, R.; Luhmann, H.J.; Behl, C.; Werner, C.; Engelhard, K.; Thal, S.C. Inhibition of myosin light chain kinase reduces brain edema formation after traumatic brain injury (2009), J. Neurochem., 112, 1015-1025.
[Raina 2009] Raina, H.; Zacharia, J.; Li, M.; Wier, W.G. Activation by Ca2+/calmodulin of an exogenous myosin light chain kinase in mouse arteries (2009), J. Physiol., 587, 2599-2612.
[Leveille 2009] Leveille, N.; Fournier, A.; Labrie, C. Androgens down-regulate myosin light chain kinase in human prostate cancer cells (2009), J. Steroid Biochem. Mol. Biol., 114, 174-179.
[Costantini 2009] Costantini, T.W.; Loomis, W.H.; Putnam, J.G.; Kroll, L.; Eliceiri, B.P.; Baird, A.; Bansal, V.; Coimbra, R. Pentoxifylline modulates intestinal tight junction signaling after burn injury: effects on myosin light chain kinase (2009), J. Trauma, 66, 17-24.
[Obara 2010] Obara, K.; Mitate, A.; Nozawa, K.; Watanabe, M.; Ito, Y.; Nakayama, K. Interactive role of protein phosphatase 2A and protein kinase Calpha in the stretch-induced triphosphorylation of myosin light chain in canine cerebral artery (2010), J. Vasc. Res., 47, 115-127.
[Brown 2010] Brown, M.; Adyshev, D.; Bindokas, V.; Moitra, J.; Garcia, J.G.; Dudek, S.M. Quantitative distribution and colocalization of non-muscle myosin light chain kinase isoforms and cortactin in human lung endothelium (2010), Microvasc. Res., 80, 75-88.
[Shin 2009] Shin, D.H.; Chun, Y.S.; Lee, K.H.; Shin, H.W.; Park, J.W. Arrest defective-1 controls tumor cell behavior by acetylating myosin light chain kinase (2009), PLoS ONE, 4, e7451.
[Vilitkevich 2015] Vilitkevich, E.L.; Khapchaev, A.Y.; Kudryashov, D.S.; Nikashin, A.V.; Schavocky, J.P.; Lukas, T.J.; Watterson, D.M.; Shirinsky, V.P. Phosphorylation regulates interaction of 210-kDa myosin light chain kinase N-terminal domain with actin cytoskeleton (2015), Biochemistry (Moscow), 80, 1288-1297.
[Hong 2013] Hong, F.; Facemyer, K.C.; Carter, M.S.; Jackson, d.e.l..R.; Haldeman, B.D.; Ruana, N.; Sutherland, C.; Walsh, M.P.; Cremo, C.R.; Baker, J.E. Kinetics of myosin light chain kinase activation of smooth muscle myosin in an in vitro model system (2013), Biochemistry, 52, 8489-8500.
[McGinnis 2015] McGinnis, L.A.; Lee, H.J.; Robinson, D.N.; Evans, J.P. MAPK3/1 (ERK1/2) and myosin light chain kinase in mammalian eggs affect myosin-II function and regulate the metaphase II state in a calcium- and zinc-dependent manner (2015), Biol. Reprod., 92, 146.
[Alcala 2016] Alcala, D.B.; Haldeman, B.D.; Brizendine, R.K.; Krenc, A.K.; Baker, J.E.; Rock, R.S.; Cremo, C.R. Myosin light chain kinase steady-state kinetics: comparison of smooth muscle myosin II and nonmuscle myosin IIB as substrates (2016), Cell Biochem. Funct., 34, 469-474.
[Martinsen 2014] Martinsen, A.; Dessy, C.; Morel, N. Regulation of calcium channels in smooth muscle: new insights into the role of myosin light chain kinase (2014), Channels, 8, 402-413.
[Chen 2014] Chen, C.; Tao, T.; Wen, C.; He, W.Q.; Qiao, Y.N.; Gao, Y.Q.; Chen, X.; Wang, P.; Chen, C.P.; Zhao, W.; Chen, H.Q.; Ye, A.P.; Peng, Y.J.; Zhu, M.S. Myosin light chain kinase (MLCK) regulates cell migration in a myosin regulatory light chain phosphorylation-independent mechanism (2014), J. Biol. Chem., 289, 28478-28488.
[Lou 2015] Lou, S.S.; Diz-Munoz, A.; Weiner, O.D.; Fletcher, D.A.; Theriot, J.A. Myosin light chain kinase regulates cell polarization independently of membrane tension or Rho kinase (2015), J. Cell Biol., 209, 275-288.
[Hong 2015] Hong, F.; Brizendine, R.K.; Carter, M.S.; Alcala, D.B.; Brown, A.E.; Chattin, A.M.; Haldeman, B.D.; Walsh, M.P.; Facemyer, K.C.; Baker, J.E.; Cremo, C.R. Diffusion of myosin light chain kinase on actin: A mechanism to enhance myosin phosphorylation rates in smooth muscle (2015), J. Gen. Physiol., 146, 267-280.
[Li 2016] Li, L.; Wu, X.; Yue, H.Y.; Zhu, Y.C.; Xu, J. Myosin light chain kinase facilitates endocytosis of synaptic vesicles at hippocampal boutons (2016), J. Neurochem., 138, 60-73.
[Taniguchi 2015] Taniguchi, M.; Okamoto, R.; Ito, M.; Goto, I.; Fujita, S.; Konishi, K.; Mizutani, H.; Dohi, K.; Hartshorne, D.J.; Itoh, T. New isoform of cardiac myosin light chain kinase and the role of cardiac myosin phosphorylation in alpha1-adrenoceptor mediated inotropic response (2015), PLoS ONE, 10, e0141130.